MNXR120927: reaction in the MetaNetX namespace

Reaction: a 71,71-dihydroxybacteriochlorophyllide c (MNXM1096734) = a bacteriochlorophyllide e (MNXM164451) + H2O (WATER)
Not balanced or not checked.
Compounds:
- a 71,71-dihydroxybacteriochlorophyllide c (MNXM1096734; metacycM:7-dihydroxy-bacteriochlorophyllide-c), C34H31MgN4O6*3, charge -2, SMILES [*]CC1=C2C(=O)[CH-]C3=C2N2C1=CC1=N4C(=CC5=C(C(C)O)C(C)=C6C(C)=C7[C@@H](C)[C@H](CCC(=O)[O-])C3=N7~[Mg]2~4N56)C(C(O)O)=C1CC([*])[*]
- a bacteriochlorophyllide e (MNXM164451; chebi:136512), C32H27MgN4O5*2, charge -1, SMILES [*]CC1=C(C=O)C2=[N+]3C1=CC1=C([*])C4=C5C(=C6[C@@H](CCC(=O)[O-])[C@H](C)C7=[N+]6[Mg-2]3(N3C(=C2)C(C(C)O)=C(C)C3=C7C)N15)CC4=O
- H2O (WATER; mnx:WATER), H2O, charge 0, SMILES [H]O[H]

The same reaction in each source database:
- MetaCyc RXN-17455: a 71,71-dihydroxybacteriochlorophyllide c => a bacteriochlorophyllide e + H2O
